EC 2.3.1.176: propanoyl-CoA C-acyltransferase

Other names: 3-oxopristanoyl-CoA hydrolase; 3-oxopristanoyl-CoA thiolase; peroxisomal thiolase 2; propionyl-CoA C(2)-trimethyltridecanoyltransferase; PTE-2; SCPchi; SCP-X; sterol carrier protein-chi; sterol carrier protein-X
Class: Transferases (EC 2.-.-.-) > Acyltransferases (EC 2.3.-.-) > Transferring groups other than amino-acyl groups (EC 2.3.1.-)
Reaction catalysed:
- choloyl-CoA + propanoyl-CoA = 3alpha,7alpha,12alpha-trihydroxy-24-oxo-5beta-cholestan-26-oyl-CoA + CoA
Rhea reactions: 4,8,12-trimethyltridecanoyl-CoA + propanoyl-CoA = 3-oxopristanoyl-CoA + CoA (RHEA:10408); choloyl-CoA + propanoyl-CoA = 3alpha,7alpha,12alpha-trihydroxy-24-oxo-5beta-cholestan-26-oyl-CoA + CoA (RHEA:16865)
Comments:
- Also acts on dihydroxy-5beta-cholestanoyl-CoA and other branched chain acyl-CoA derivatives.
- Catalyzes the penultimate step in the formation of bile acids.
- The bile acid moiety is transferred from the acyl-CoA thioester (RCO-SCoA) to either glycine or taurine (NH2R') by EC 2.3.1.65.
- Formerly EC 2.3.1.154.

Swiss-Prot proteins (7 in 7 organisms):
- Bos taurus (Bovine): SCP2 (P07857)
- Caenorhabditis elegans: daf-22 (G5EDP2)
- Gallus gallus (Chicken): SCP2 (Q07598)
- Homo sapiens (Human): SCP2 (P22307)
- Mus musculus (Mouse): Scp2 (P32020)
- Oryctolagus cuniculus (Rabbit): SCP2 (O62742)
- Rattus norvegicus (Rat): Scp2 (P11915)
